ABC transporter disorders

Organism: Homo sapiens
Source: Reactome R-HSA-5619084

The ATP-binding cassette (ABC) transporters form a large family of transmembrane proteins that utilise the energy from the hydrolysis of ATP to facilitate the movement of a wide variety of substrates against a concentration gradient across membrane bilayers. Substrates include amino acids, lipids, inorganic ions, peptides, saccharides, peptides for antigen presentation, metals, drugs, and proteins. Of the 48 known ABC transporters in humans, 15 are associated with a defined human disease (Tarling et al. 2013, Woodward et al. 2011, Dean 2005, Kemp et al. 2011, Ueda 2011, Chen & Tiwari 2011).
References, PMID: 21740521, 21554546, 23415156, 21488864, 21389634, 16399363

Part of: Disorders of transmembrane transporters
Sub-pathways:
- Defective ABCC8 can cause hypo- and hyper-glycemias
- Defective ABCA1 causes TGD
- Defective ABCC6 causes PXE
- Defective ABCB11 causes PFIC2 and BRIC2
- Defective ABCD1 causes ALD
- Defective ABCB6 causes MCOPCB7
- Defective ABCC9 causes CMD10, ATFB12 and Cantu syndrome
- Defective ABCD4 causes MAHCJ
- Defective ABCB4 causes PFIC3, ICP3 and GBD1
- Defective ABCA3 causes SMDP3
- Defective ABCG8 causes GBD4 and sitosterolemia
- Defective ABCC2 causes DJS
- Defective ABCA12 causes ARCI4B
- Defective CFTR causes cystic fibrosis
- Defective ABCG5 causes sitosterolemia

Members (sub-pathways included) (65): ABCA1, ABCA12, ABCA3, ABCB11, ABCB4, ABCB6, ABCC2, ABCC6, ABCC8, ABCC9, ABCD1, ABCD4, ABCG5, ABCG8, ADRM1, APOA1, CFTR, DERL1, DERL2, DERL3, ERLEC1, ERLIN1, ERLIN2, KCNJ11, LMBRD1, OS9, PSMA1, PSMA2, PSMA3, PSMA4, PSMA5, PSMA6, PSMA7, PSMB1, PSMB2, PSMB3, PSMB4, PSMB5, PSMB6, PSMB7, PSMC1, PSMC2, PSMC3, PSMC4, PSMC5, PSMC6, PSMD1, PSMD11, PSMD12, PSMD13, PSMD14, PSMD2, PSMD3, PSMD6, PSMD7, PSMD8, RNF185, RNF5, RPS27A, SEL1L, SEM1, UBA52, UBB, UBC, VCP